Pathway figure: LPS-mediated platelet activation and TLR4 expression in canine platelets
Paper: Canine platelets express functional Toll-like receptor-4: lipopolysaccharide-triggered platelet activation is dependent on adenosine diphosphate and thromboxane A2 in dogs. Ronald H. L. Li, et al. BMC Vet Res. 2019;15:245. PMC6632210, F7
Candidate Homo sapiens genes, from OCR of the figure and alias matching: LBP, CS, CD14, TLR4, MT-CO1

Caption: Schematic diagram of LPS-mediated platelet activation and TLR4 expression in canine platelets. ADP activation via P2Y1 or P2Y12 receptor upregulates surface TLR4 expression. TLR4 trafficking to cell membrane from granules may be mediated by alpha-granule secretion. LPS binding protein (LBP) presents LPS to CD14 forming a heterodimeric complex with TLR4 and myeloid differentiation protein 2 (MD-2). Downstream signaling pathway of TLR4 leads to α-granule secretion, which is amplified by ADP and thromboxane A2 (TxA2). Activation of G-protein coupled receptors, P2Y1/P2Y12 and thromboxane receptor (TP), leads to phospholipase C (PLC) activation and, subsequently, 1,4,5-triphosphate (IP3) and diacylglycerol (DAG) for intracellular calcium release and alpha-granule secretion. LPS acts synergistically with ADP to increase generation of TxA2, serving a positive feedback mediator. TLR4 and ADP signaling activates cyclooxygenase-1 (COX-1), which converts arachidonic acid (AA) to TxA2, likely by the Akt/p38 MAPK pathway
